MNXR178625: RXNQT-4385.m

Reaction: (9Z)-octadecenoyl-CoA + sn-glycerol 3-phosphate = CoA + 1-Acyl-sn-glycerol 3-phosphate
Not balanced or not checked.
Compounds:
- (9Z)-octadecenoyl-CoA (MNXM1364155; chebi:57387), C39H64N7O17P3S, charge -4, SMILES CCCCCCCC/C=C\CCCCCCCC(=O)SCCNC(=O)CCNC(=O)[C@H](O)C(C)(C)COP(=O)([O-])OP(=O)([O-])OC[C@H]1O[C@@H](N2C=NC3=C2N=CN=C3N)[C@H](O)[C@@H]1OP(=O)([O-])[O-]
- sn-glycerol 3-phosphate (MNXM66; chebi:57597), C3H7O6P, charge -2, SMILES O=P([O-])([O-])OC[C@H](O)CO
- CoA (MNXM727276; chebi:57287), C21H32N7O16P3S, charge -4, SMILES CC(C)(COP(=O)([O-])OP(=O)([O-])OC[C@H]1O[C@@H](N2C=NC3=C2N=CN=C3N)[C@H](O)[C@@H]1OP(=O)([O-])[O-])[C@@H](O)C(=O)NCCC(=O)NCCS
- 1-Acyl-sn-glycerol 3-phosphate (MNXM728511; seedM:cpd00517), C4H6O7P*, charge -2, SMILES [*]C(=O)OC[C@@H](O)COP(=O)([O-])[O-]
EC numbers: 2.3.1.15 (glycerol-3-phosphate 1-O-acyltransferase)

The same reaction in each source database:
- ModelSEED rxn28970 (RXNQT-4385.m): Glycerol-3-phosphate + cis-octadec-9-enoyl-coa = CoA + 1-Acyl-sn-glycerol 3-phosphate
- ModelSEED rxn28971 (RXNQT-4385.r): Glycerol-3-phosphate + cis-octadec-9-enoyl-coa = CoA + 1-Acyl-sn-glycerol 3-phosphate
- ModelSEED rxn37858 (RXNQT-4385.v): Glycerol-3-phosphate + cis-octadec-9-enoyl-coa = CoA + 1-Acyl-sn-glycerol 3-phosphate
